Reaction: N-(4-aminobutylpyrrolinium) ion (MNXM1409494) + NH4(+) (MNXM729302) + H2O2 (MNXM732620) = sym-homospermidine (MNXM1778) + O2 (MNXM735438)
Mass and charge balanced.
Compounds:
- N-(4-aminobutylpyrrolinium) ion (MNXM1409494; chebi:228188), C8H18N2, charge 2, SMILES [NH3+]CCCC[N+]1=CCCC1
- NH4(+) (MNXM729302; chebi:28938), H4N, charge 1, SMILES [H][N+]([H])([H])[H]
- H2O2 (MNXM732620; chebi:16240), H2O2, charge 0, SMILES [H]OO[H]
- sym-homospermidine (MNXM1778; chebi:57811), C8H24N3, charge 3, SMILES [NH3+]CCCC[NH2+]CCCC[NH3+]
- O2 (MNXM735438; chebi:15379), O2, charge 0, SMILES O=O

The same reaction in each source database:
- KEGG: sym-Homospermidine + Oxygen + H+ <=> N-(4-Aminobutylpyrrolinium) ion + Hydrogen peroxide + Ammonia
- MetaCyc: sym-homospermidine + dioxygen => 1-(4-aminobutyl)-3,4-dihydro-2H-pyrrol-1-ium + hydrogen peroxide + ammonia + H+
- Rhea: sym-homospermidine + O2 = N-(4-aminobutylpyrrolinium) ion + H2O2 + NH4(+)

Names: homospermidine oxidase
EC numbers: 1.4.3.27 (homospermidine oxidase)
Source identifiers: KEGG R13138, MetaCyc RXN-23691, Rhea 77923
MetaNetX MNXR202773
